Gautam2020-Metabolic network of Thermotoga sp. Strain RQ7 (BioModels BIOMD0000001092): Tyrosine metabolism
Organism: Thermotoga sp. RQ7
1 reaction and 4 genes.
The model assigns no subsystems; reactions are grouped by the KEGG pathway of their KEGG reaction, so a group may be only a fragment of its pathway.

1. Tyrosine transaminase (TYRTA), EC 2.6.1.57, 2.6.1.5, 2.6.1.9, 2.6.1.1
   2_Oxoglutarate + L-Tyrosine ⇌ 3-(4-Hydroxyphenyl)pyruvate + L-Glutamate  (cytosol)
   Genes: TRQ7_RS08970 or TRQ7_RS05770 or TRQ7_RS07945 or TRQ7_RS08530
   Rhea 15094, 15096; KEGG R00734; MetaNetX MNXR105000

Genes: TRQ7_RS08970, TRQ7_RS05770, TRQ7_RS07945, TRQ7_RS08530